poly-β-1,6-N-acetyl-D-glucosamine biosynthesis

Organism: Escherichia coli K-12 MG1655
Source: EcoCyc 27.1

Identifier: PWY0-1609
Synonyms: PNAG biosynthesis; PGA biosynthesis
Pathway class: Polysaccharides Biosynthesis
Evidence: experimental
References: PMID 15090514

Summary:
Poly-β-1,6-N-acetyl-D-glucosamine (PNAG) is an exopolysaccharide that is a key component of the biofilm matrix of many pathogenic bacteria [PMID 15090514, 15601723, 18359807, 29684093].

PNAG is formed in Escherichia coli by poly-N-acetyl-D-glucosamine synthase (PgaCD), which forms the polymer from UDP-N-acetyl-α-D-glucosamine precursors [PMID 15090514] and transports it across the inner membrane.

Once in the periplasm, the polymer is partially deacetylated by the OM protein poly-β-1,6-N-acetyl-D-glucosamine N-deacetylase and β-1,6 glycoside hydrolase (PgaB), and the product is transported across the outer membrane by the outer membrane porin PgaA.

Formation of PNAG is regulated by the second messenger cyclic di-3',5'-guanylate (c-di-GMP), and more specifically, on the diguanylate cyclase DgcZ [PMID 19460094]. c-di-GMP stimulates PgaC-PgaD interaction and complex stability. c-di-GMP binds to PgaCD with high affinity, increasing the enzyme's velocity but not its affinity for substrate. c-di-GMP is an allosteric activator and stimulates the glycosyltransferase activity of PgaCD approximately 20-fold in vitro [PMID 23202856]. The binding of c-di-GMP to PgaCD increases in the presence of UDP-GlcNAc [PMID 23202856]

pgaC and pgaD mutants show reduced biofilm formation and do not accumulate PNAG in a crsA background compared to wild-type [PMID 15090514, 18359807]. PgaC contains 4 predicted trans-membrane domains plus 2 membrane-associated domains; PgaD contains 2 predicted trans-membrane domains. PgaC also contains 2 catalytic domains predicted to be in the cytoplasm. The N and C-termini of both proteins are predicted to be in the cytoplasm [PMID 15090514, 23202856].

Once in the priplasm, PNAG is partially deacetylated and hydrolyzed by PgaB, an outer membrane lipoprotein. PgaB also interacts with the outer membrane porin PgaA, promoting the export of deacetylated PNAG across the outer membrane [PMID 26957546].

Reactions in order:
1. n UDP-N-acetyl-α-D-glucosamine + N-acetyl-D-glucosamine => poly-β-1,6-N-acetyl-D-glucosamine + n UDP (EC 2.4.1; RXN0-5413)
   enzyme: N-acetylglucosaminyltransferase, encoded by pgaC (b1022) + pgaD (b1021); activated by cyclic di-3',5'-guanylate (allosteric); Km UDP-N-acetyl-α-D-glucosamine 270 µM; evidence: experimental, PMID 15090514, 18359807. Note: PgaCD elongates the polysaccharide from the non-reducing end [PMID 35170962]
2. poly-β-1,6-N-acetyl-D-glucosamine [in] => poly-β-1,6-N-acetyl-D-glucosamine [out] (TRANS-RXN0-549; location: inner membrane (sensu Gram-negative Bacteria))
   enzyme: transport of poly-β-1,6-N-acetyl-D-glucosamine, encoded by pgaC (b1022) + pgaD (b1021); evidence: experimental, PMID 23202856
3. poly-β-1,6-N-acetyl-D-glucosamine + H2O => partially N-deacetylated poly-β-1,6-N-acetyl-D-glucosamine + acetate (EC 3.5.1; RXN0-5414)
   enzyme: poly-β-1,6-N-acetyl-D-glucosamine N-deacetylase, encoded by pgaB (b1023); cofactors: Fe2+; evidence: experimental, PMID 18359807, 15090514
4. partially N-deacetylated poly-β-1,6-N-acetyl-D-glucosamine [in] => partially N-deacetylated poly-β-1,6-N-acetyl-D-glucosamine [out] (TRANS-RXN0-275; location: outer membrane (sensu Gram-negative Bacteria))
   enzyme: Transport of partially N-deacetylated poly-β-1,6-N-acetyl-D-glucosamine, encoded by pgaA (b1024); evidence: experimental, PMID 18359807, 15090514

Genes (4): pgaC, pgaD, pgaB, pgaA
